Organism: Homo sapiens
Source: PanglaoDB, cell type

Members (8):
- DBH, DDC, SLC18A2, SLC18A3, SLC39A11, SLC6A2, SLC9B2, TH

Category: Noradrenergic neurons